PRKAR2A (protein kinase, cAMP-dependent, regulatory, type II, alpha)
Signalling relations curated in SPIKE. Organism: Homo sapiens.

Member of: PKA regulatory subunit [cytosol] (family)
Interacts with: AKAP1 [PMID 12634056, 16642035]; PSAP (IP) [PMID 16713569]; FBLN2 (IP) [PMID 16713569]; SFN (Y2H) [PMID 11414803]; KPNA6 (IP) [PMID 16713569]; SMAD3 [PMID 14966294]; SMAD4 [PMID 14966294]; CSNK2A1 [PMID 16430890]; WASF1 (Y2H) [PMID 10970852]; AKAP12 [PMID 16642035]; AKAP10 (IP) [PMID 16189514]; AKAP5 [PMID 16642035]; KPNA5 (IP) [PMID 16713569]; MYCBPAP (IP) [PMID 16189514]; EZR (IP) [PMID 16189514]